L-leucine biosynthesis in Frankia casuarinae (strain DSM 45818 / CECT 9043 / HFP020203 / CcI3)

Class: Amino-acid biosynthesis

Sub-pathway: L-leucine from 3-methyl-2-oxobutanoate
Step 2 of 4: 3-isopropylmalate dehydratase large subunit, gene leuC (Francci3_3621), UniProt Q2J6W9, EC 4.2.1.33
  (2R,3S)-3-isopropylmalate = (2S)-2-isopropylmalate [RHEA:32287]
  Cofactors: [4Fe-4S] cluster
  Function: Catalyzes the isomerization between 2-isopropylmalate and 3-isopropylmalate, via the formation of 2-isopropylmaleate.
  Evidence for the pathway: by sequence model
Step 2 of 4: 3-isopropylmalate dehydratase small subunit, gene leuD (Francci3_3620), UniProt Q2J6X0, EC 4.2.1.33
  (2R,3S)-3-isopropylmalate = (2S)-2-isopropylmalate [RHEA:32287]
  Function: Catalyzes the isomerization between 2-isopropylmalate and 3-isopropylmalate, via the formation of 2-isopropylmaleate.
  Evidence for the pathway: by sequence model
Step 3 of 4: 3-isopropylmalate dehydrogenase, gene leuB (Francci3_3632), UniProt Q2J6V8, EC 1.1.1.85
  (2R,3S)-3-isopropylmalate + NAD(+) = 4-methyl-2-oxopentanoate + CO2 + NADH [RHEA:32271]
  Cofactors: Mg(2+), Mn(2+)
  Location: Cytoplasm
  Evidence for the pathway: by sequence model
